# HDAC7 (histone deacetylase 7)

Organism: Homo sapiens
Source: CollecTRI2
Regulator class: transcription cofactor
Content: signed links from curated resources and from text mining of abstracts (ExTRI2); counts in brackets are statements of an increase or a decrease

Activated targets (28):
- ACTA1 (actin alpha 1, skeletal muscle): ExTRI2; PMID 34011384
- CCN2 (cellular communication network factor 2): ExTRI2 (4 up, 0 down); PMID 34011384
- CCNB1 (cyclin B1): ExTRI2; PMID 37602334
- CCNE1 (cyclin E1): ExTRI2; PMID 20224040
- CDK1 (cyclin dependent kinase 1): ExTRI2; PMID 37602334
- E2F2 (E2F transcription factor 2): ExTRI2; PMID 20224040
- EDN1 (endothelin 1): ExTRI2; PMID 23853092
- EPHA2 (EPH receptor A2): ExTRI2; PMID 32376822
- FABP5 (fatty acid binding protein 5): ExTRI2; PMID 33878891
- FGF18 (fibroblast growth factor 18): ExTRI2; PMID 35277183
- FN1 (fibronectin 1): ExTRI2; PMID 19404935
- HIF1A (hypoxia inducible factor 1 subunit alpha): ExTRI2, TRRUST (6 up, 1 down); PMID 20693714, 22172637, 15280364
- IL12B (interleukin 12B): ExTRI2; PMID 23853092
- IL1B (interleukin 1 beta): ExTRI2; PMID 34811804
- IL6 (interleukin 6): ExTRI2; PMID 23853092
- MAPK1 (mitogen-activated protein kinase 1): ExTRI2; PMID 28178760
- MEG3 (maternally expressed 3): ExTRI2 (2 up, 0 down); PMID 26898430
- MMP10 (matrix metallopeptidase 10): ExTRI2, TRRUST (3 up, 2 down); PMID 16873063, 20693714, 18463162, 18617643, 23401860
- MMP13 (matrix metallopeptidase 13): ExTRI2 (4 up, 0 down); PMID 19784544, 30854734
- MMP3 (matrix metallopeptidase 3): ExTRI2 (2 up, 0 down); PMID 30854734
- MYC (MYC proto-oncogene, bHLH transcription factor): ExTRI2 (3 up, 2 down); PMID 36163081, 25675295, 32106109, 36653340
- MYOG (myogenin): ExTRI2; PMID 20621129
- NR1D1 (nuclear receptor subfamily 1 group D member 1): ExTRI2; PMID 25511694
- NUP62 (nucleoporin 62): ExTRI2; PMID 28178760
- SNAI1 (snail family transcriptional repressor 1): ExTRI2; PMID 35595735
- STC2 (stanniocalcin 2): ExTRI2; PMID 19786016
- TCF7L2 (transcription factor 7 like 2): ExTRI2; PMID 27796421
- VEGFA (vascular endothelial growth factor A): ExTRI2 (2 up, 0 down); PMID 22172637

Repressed targets (50):
- MEF2A (myocyte enhancer factor 2A): ExTRI2, TRRUST (2 up, 3 down); PMID 11585834, 16980305, 18463162, 11279209, 36459558
- AXIN2 (axin 2): ExTRI2; PMID 20224040
- GGH (gamma-glutamyl hydrolase): ExTRI2; PMID 36589669
- MAP1LC3B (microtubule associated protein 1 light chain 3 beta): ExTRI2; PMID 28178760
- CYP7A1 (cytochrome P450 family 7 subfamily A member 1): ExTRI2, TRRUST (0 up, 2 down); PMID 17654698
- MEF2D (myocyte enhancer factor 2D): TRRUST; PMID 11585834
- PTGS2 (prostaglandin-endoperoxide synthase 2): ExTRI2; PMID 30315101
- RPRM (reprimo, TP53 dependent G2 arrest mediator homolog): ExTRI2 (0 up, 5 down); PMID 19917725
- NUDCD1 (NudC domain containing 1): ExTRI2; PMID 36589669
- MITF (melanocyte inducing transcription factor): ExTRI2 (0 up, 3 down); PMID 21324898, 25875108
- STAT3 (signal transducer and activator of transcription 3): ExTRI2 (0 up, 3 down); PMID 12551922, 29126425
- INS (insulin): ExTRI2 (0 up, 3 down); PMID 27796421
- ACTN4 (actinin alpha 4): TRRUST; PMID 16980305
- IGFBP6 (insulin like growth factor binding protein 6): ExTRI2 (0 up, 2 down); PMID 33878891, 31081251
- PDGFB (platelet derived growth factor subunit B): ExTRI2 (1 up, 1 down); PMID 17947801
- CTNNB1 (catenin beta 1): ExTRI2 (0 up, 4 down); PMID 20224040, 25389289
- TET2 (tet methylcytosine dioxygenase 2): ExTRI2; PMID 35904805
- HEPHL1 (hephaestin like 1): ExTRI2; PMID 12239305
- IRF4 (interferon regulatory factor 4): ExTRI2 (1 up, 1 down); PMID 28538176
- TNFRSF17 (TNF receptor superfamily member 17): ExTRI2; PMID 32589729
- SLC28A2 (solute carrier family 28 member 2): ExTRI2 (0 up, 2 down); PMID 30076612
- KLF4 (KLF transcription factor 4): ExTRI2; PMID 31306741
- JAK1 (Janus kinase 1): ExTRI2; PMID 26853466
- NR4A1 (nuclear receptor subfamily 4 group A member 1): ExTRI2, TRRUST (12 up, 12 down); PMID 15623513, 12753745, 19074726, 15171250, 28538176, 15738054, 28283560, 17369396 and 9 more
- CDKN1A (cyclin dependent kinase inhibitor 1A): ExTRI2, TRRUST (2 up, 1 down); PMID 20693714, 17999998, 26403201
- BCL6 (BCL6 transcription repressor): ExTRI2; PMID 27398157
- ESR1 (estrogen receptor 1): TRRUST; PMID 21078666
- RUNX2 (RUNX family transcription factor 2): ExTRI2 (0 up, 7 down); PMID 25389289, 17997710, 19029091
- AGO2 (argonaute RISC catalytic component 2): ExTRI2; PMID 30305728
- ESRRB (estrogen related receptor beta): ExTRI2; PMID 15738054
- HGF (hepatocyte growth factor): ExTRI2 (0 up, 2 down); PMID 24811579
- BTK (Bruton tyrosine kinase): ExTRI2; PMID 32709923
- MEF2C (myocyte enhancer factor 2C): ExTRI2, TRRUST (1 up, 1 down); PMID 11585834, 36459558
- ID2 (inhibitor of DNA binding 2): ExTRI2; PMID 20224040
- RIPK3 (receptor interacting serine/threonine kinase 3): ExTRI2; PMID 34588633
- HDC (histidine decarboxylase): ExTRI2, TRRUST (0 up, 4 down); PMID 17827213
- MAML1 (mastermind like transcriptional coactivator 1): ExTRI2, TRRUST; PMID 20203086
- FOXA2 (forkhead box A2): ExTRI2 (0 up, 2 down); PMID 25233056, 34588633
- POU2F2 (POU class 2 homeobox 2): ExTRI2 (0 up, 2 down); PMID 31088315
- CCND1 (cyclin D1): ExTRI2 (1 up, 3 down); PMID 20224040, 21836063, 20179204
- NPHS1 (NPHS1 adhesion molecule, nephrin): ExTRI2; PMID 31306741
- PTEN (phosphatase and tensin homolog): ExTRI2 (1 up, 1 down); PMID 34842937
- IGFBP7 (insulin like growth factor binding protein 7): ExTRI2 (0 up, 2 down); PMID 33878891, 31081251
- AKAP12 (A-kinase anchoring protein 12): ExTRI2, TRRUST (0 up, 6 down); PMID 22584896, 37934326, 26853466
- ENPP2 (ectonucleotide pyrophosphatase/phosphodiesterase 2): ExTRI2 (0 up, 6 down); PMID 21314984
- PDGFRB (platelet derived growth factor receptor beta): ExTRI2; PMID 17947801
- JUN (Jun proto-oncogene, AP-1 transcription factor subunit): ExTRI2 (0 up, 5 down); PMID 21118817
- MIR4465 (microRNA 4465): ExTRI2; PMID 32376822
- AR (androgen receptor): ExTRI2 (1 up, 2 down); PMID 16860317, 35709754
- CASP3 (caspase 3): ExTRI2; PMID 28178760

Targets with no sign in the literature, given a negative sign by the database's default rules (7):
- IL2 (interleukin 2): ExTRI2; PMID 17360565
- IL24 (interleukin 24): ExTRI2; PMID 31081251
- RXRA (retinoid X receptor alpha): ExTRI2; PMID 33878891
- SLC22A7 (solute carrier family 22 member 7): ExTRI2; PMID 33838133
- STAR (steroidogenic acute regulatory protein): ExTRI2; PMID 29902490
- TFF1 (trefoil factor 1): ExTRI2; PMID 21078666
- YWHAE (tyrosine 3-monooxygenase/tryptophan 5-monooxygenase activation protein epsilon): ExTRI2; PMID 36543144
